Odf4, Ak1, Ak2 mouse PMID:36804949
Organism: Mus musculus
Type: Gene Ontology causal activity model

Activities in causal order:
1. protein binding, enabled by Odf4 [physical interaction: PMID 36804949]
   occurs in: cilium [PMID 36804949]; male germ cell [PMID 36804949]

2. protein binding, enabled by Ak1 [physical interaction: PMID 36804949]
   occurs in: cilium [PMID 36804949]; male germ cell [PMID 36804949]

3. protein binding, enabled by Ak2 [physical interaction: PMID 36804949]
   occurs in: cilium [PMID 36804949]; male germ cell [PMID 36804949]

4. activity of Odf4 [mutant phenotype: PMID 36804949]
   is causally upstream of or within single fertilization [mutant phenotype: PMID 36804949]

5. activity of Odf4 [mutant phenotype: PMID 36804949]
   is causally upstream of or within step 6 (cilium organization) [mutant phenotype: PMID 36804949]

6. cilium organization
   occurs in: male germ cell [PMID 36804949]

7. activity of Odf4 [mutant phenotype: PMID 36804949]
   is causally upstream of or within step 8 (cilium movement) [mutant phenotype: PMID 36804949]

8. cilium movement
   occurs in: male germ cell [PMID 36804949]

Gene products: Ak1, Ak2, Odf4